MNXR203918: reaction in the MetaNetX namespace

Reaction: 31-DMT or M-II, 31-O-desmethyl tacrolimus (MNXM1560264) [side 1] = 31-DMT or M-II, 31-O-desmethyl tacrolimus (MNXM1560264) [side 2]
Mass and charge balanced. Transport between compartments.
Compounds:
- 31-DMT or M-II, 31-O-desmethyl tacrolimus (MNXM1560264; vmhM:31dmt), C43H67NO12, charge 0, SMILES C=CCC1/C=C(/C)CC(C)CC(OC)C2OC(O)(C(=O)C(=O)N3CCCCC3C(=O)OC(/C(C)=C/C3CCC(O)C(O)C3)C(C)C(O)CC1=O)C(C)CC2OC

The same reaction in each source database:
- VMH 31DMTitr: 31-DMT or M-II, 31-O-desmethyl tacrolimus [endoplasmic reticulum] => 31-DMT or M-II, 31-O-desmethyl tacrolimus [cytosol]
- VMH 31DMTtep: 31-DMT or M-II, 31-O-desmethyl tacrolimus [cytosol] => 31-DMT or M-II, 31-O-desmethyl tacrolimus [extracellular]
